Organism: Rattus norvegicus
Source: UbiBrowser, known E3 ligase substrates

Substrates (1):
- Parp1 (poly (ADP-ribose) polymerase 1): PMID 32139900

E3 family: HECT
E3 ubiquitin ligase: Wwp2 (WW domain containing E3 ubiquitin protein ligase 2)
